Kinase: FLT3 (fms related receptor tyrosine kinase 3)
Organism: Homo sapiens
Source: PhosphoSitePlus kinase-substrate dataset
Notation: residue and position, then seven residues on each side, with modifiable residues in lower case

Substrates (7):
- FLT3 (fms related receptor tyrosine kinase 3): Y955 ADAEEAMyQNVDGRV (in vitro); Y726 kEHNFSFyPtFQSHP in PK_Tyr_Ser-Thr (in vitro); Y591 SSDNEyFyVDFREyE (in vitro); Y969 VSECPHtyQNrrPFS (in vitro); Y842 DIMSDsNyVVRGNAR in PK_Tyr_Ser-Thr (in vitro); Y599 VDFREyEyDLkWEFP (in vivo); Y589 TGSSDNEyFyVDFRE (in vivo)
- IDH1 (isocitrate dehydrogenase (NADP(+)) 1): Y391 PNVQRsDyLNTFEFM in Iso_dh (in vitro)
- IDH2 (isocitrate dehydrogenase (NADP(+)) 2): Y107 sALATQkysVAVkCA in Iso_dh (in vitro)
- PDHA1 (pyruvate dehydrogenase E1 subunit alpha 1): Y301 MsDPGVsyRtREEIQ in E1_dh (in vitro)
- PDK1 (pyruvate dehydrogenase kinase 1): Y243 ARRLCDLyyINSPEL (in vitro)
- PTPN11 (protein tyrosine phosphatase non-receptor type 11): Y62 KIQNtGDyyDLyGGE in SH2 (in vivo)
- SIRT3 (sirtuin 3): Y226 KGLLLRLyTQNIDGL (in vitro)
